# T-box(Ile) regulon

Organism: Clostridium beijerincki NCIMB 8052
Source: RegPrecise 3
Regulator type: RNA regulatory element
Size: 8 genes in 2 operons
Method: comparative genomics reconstruction; positions are relative to the first gene's start codon

Regulated operons:
Operon ileS
  Element: AAAAGACGATGATTA... at -341 (score 85.5)
  ileS (Cbei_0046): Isoleucyl-tRNA synthetase (EC 6.1.1.5)
Operon ilvH-leuA-leuC-leuD-leuB-ilvB-ilvC
  Element: AAAATGCTGAGATGG... at -274 (score 54.7)
  ilvH (Cbei_0212): Acetolactate synthase small subunit (EC 2.2.1.6)
  leuA (Cbei_0213): 2-isopropylmalate synthase (EC 2.3.3.13)
  leuC (Cbei_0214): 3-isopropylmalate dehydratase large subunit (EC 4.2.1.33)
  leuD (Cbei_0215): 3-isopropylmalate dehydratase small subunit (EC 4.2.1.33)
  leuB (Cbei_0216): 3-isopropylmalate dehydrogenase (EC 1.1.1.85)
  ilvB (Cbei_0217): Acetolactate synthase large subunit (EC 2.2.1.6)
  ilvC (Cbei_0218): Ketol-acid reductoisomerase (EC 1.1.1.86)

Biological process: Amino acid metabolism
Effector: Ile-tRNA
Regulator family: RF00230
Regulog: T-box(Ile) - Clostridiaceae
